Iron-sulfur cluster biosynthesis in Actinobacillus succinogenes (strain ATCC 55618 / DSM 22257 / CCUG 43843 / 130Z)

Class: Cofactor biosynthesis

Member: Cysteine desulfurase IscS, gene iscS (Asuc_0864), UniProt A6VMN7, EC 2.8.1.7
  (sulfur carrier)-H + L-cysteine = (sulfur carrier)-SH + L-alanine [RHEA:43892]
  Cofactors: pyridoxal 5'-phosphate
  Location: Cytoplasm
  Evidence for the pathway: by sequence model
